Genome-Wide Association Study of Alopecia Areata in Taiwan: The Conflict Between Individuals and Hair Follicles
Genome-Wide Association Study of Alopecia Areata in Taiwan: The Conflict Between Individuals and Hair Follicles. Jai-Sing Yang, et al. Clin Cosmet Investig Dermatol. 2023;16:2597-2612. PMC10519225, F5

Network analyses of the antigen presentation pathway target gene (A) and the gene that Notch signaling targets (B). IPA software analyzed network analysis (SNPs gene loci, P<1E-05).

Candidate Homo sapiens genes, from OCR of the figure and alias matching: PROC, CD4, B2M
